Pathway figure: Schematic depicting Sphk1/S1P/S1PR2 modulation of mitochondrial function to promote vascular remodeling and PAH
Paper: The mitochondrial unfolded protein response and metabolic reprogramming promote PASMC proliferation in response to sphingosine kinase-1/sphingosine-1-phosphate signaling. Angelia D. Lockett, et al. bioRxiv. 2025 Jun 11;NA(NA). PMC12259073, F8
Automatic matches of the figure's words to Homo sapiens gene names (unchecked): S1PR2, SPHK1, PAH, EGR1, EIF2A, HIF1A, ATF5, SPNS2, PVR

Caption: In PASMCs hypoxia leads to upregulation of Sphk1, which catalyzes the conversion of sphingosine (sph) to sphingosine-1-phosphate (S1P). S1P is transported to the extracellular environment by the Spns2 transporter allowing S1P to engage its receptor, S1PR2, to stimulate intracellular signaling events. The ERK pathway is activated to induce Egr-1 translocation to the nucleus to transactivate HIF1α. HIF1α leads to decreased respiration and increased glycolysis and mitochondrial fragmentation to promote PASMC proliferation. Engagement of S1PR2 also leads to activation of eIF2α which induces ATF-5 nuclear localization and activation of a transcriptional program that promotes the UPRmt and PASMC proliferation. During S1P signaling mitochondrial ROS is generated, which signals mitochondrial stress, a of stimulant of UPRmt activation. The Sphk1/S1P/S1PR2 signaling axis leads to activation of two transcription programs via, HIF1α and ATF-5, to promote PASMC proliferation which leads to increased pulmonary vascular resistance to promote the PAH pathogenesis
